D-5-monosubstituted-hydantoin racemase
KEGG reaction R09704

## Equation
D-5-Monosubstituted hydantoin <=> L-5-Monosubstituted hydantoin

## Compounds
  D-5-Monosubstituted hydantoin (C19824, C3H3N2O2R)
  L-5-Monosubstituted hydantoin (C19825, C3H3N2O2R)

## Substrate-product pairs
  D-5-Monosubstituted hydantoin / L-5-Monosubstituted hydantoin (RC02614)

## Enzymes
  hydantoin racemase (EC 5.1.99.5)

## Cross-references
  RHEA: 46627
